Pathway figure: Classic UPR signaling pathways
Paper: Update on the role of endoplasmic reticulum stress in asthma. Kang Miao, et al. Am J Transl Res. 2020;12(4):1168-1183. PMC7191165, F2
Possible Homo sapiens genes, matched automatically to the figure's text: TRAF2, EIF2A, ATF4

Caption: Classic UPR signaling pathways. Under ER stress, Bip dissociates from three ER stress sensors (ATF6, PERK, and IREα) and binds to unfolded or misfolded proteins. The UPR pathway includes adaptive UPR and nonadaptive UPR. Adaptive UPR can reduce ER stress and restore homeostasis. Persistent ER stress can lead to nonadaptive UPR, causing stress-related damage such as inflammation and apoptosis. BiP: binding protein; ATF6α: activating transcription factor 6α; PERK: protein kinase RNA-like ER kinase; IRE1α: inositol-requiring protein 1α; eIF2α: eukaryotic translation initiation factor 2α; ATF4: activating transcription factor 4; XBP-1: X-box-binding protein 1; ERAD: ER-associated degradation; NF-κB: nuclear factor-κB; CHOP: C/EBP homologous protein; TRAF2: tumor necrosis factor-related factor 2; ASK1: apoptotic signal regulation kinase 1; RIDD: regulated IRE1 dependent decay.
